EC 2.7.7.66: malonate decarboxylase holo-[acyl-carrier protein] synthase

Other names: holo ACP synthase; holo-malonate-decarboxylase synthase
Class: Transferases (EC 2.-.-.-) > Transferring phosphorus-containing groups (EC 2.7.-.-) > Nucleotidyltransferases (EC 2.7.7.-)
Reaction catalysed:
- apo-[malonate decarboxylase ACP] + 2'-(5''-triphospho-alpha-D-ribosyl)-3'-dephospho-CoA = holo-[malonate decarboxylase ACP] + diphosphate
Rhea reactions: apo-[malonate decarboxylase ACP] + 2'-(5''-triphospho-alpha-D-ribosyl)-3'-dephospho-CoA = holo-[malonate decarboxylase ACP] + diphosphate (RHEA:42644)
Comments:
- The delta subunit of malonate decarboxylase serves as an an acyl-carrier protein (ACP) and contains the cofactor 2'-(5-triphosphoribosyl)-3'-dephospho-CoA.
- Two reactions are involved in the production of the holo-ACP form of this enzyme.
- The first reaction is catalyzed by EC 2.4.2.52.
- The resulting prosthetic group is then attached to the ACP subunit via a phosphodiester linkage to a serine residue, thus forming the holo form of the enzyme, in a manner analogous to that of EC 2.7.7.61.

Swiss-Prot proteins (17 in 17 organisms):
- Azotobacter vinelandii (strain DJ / ATCC BAA-1303): mdcG (C1DNP9)
- Bradyrhizobium diazoefficiens (strain JCM 10833 / BCRC 13528 / IAM 13628 / NBRC 14792 / USDA 110): mdcG (Q89XP2)
- Klebsiella pneumoniae: mdcG (P71426)
- Klebsiella pneumoniae subsp. pneumoniae (strain ATCC 700721 / MGH 78578): mdcG (A6T8R9)
- Klebsiella variicola (strain 342) (Klebsiella pneumoniae): mdcG (B5XRA3)
- Pseudomonas aeruginosa (strain ATCC 15692 / DSM 22644 / CIP 104116 / JCM 14847 / LMG 12228 / 1C / PRS 101 / PAO1): mdcG (Q9I6S5)
- Pseudomonas fluorescens (strain ATCC BAA-477 / NRRL B-23932 / Pf-5): mdcG (Q4K4G0)
- Pseudomonas fluorescens (strain Pf0-1): mdcG (Q3K5C0)
- Pseudomonas putida (Arthrobacter siderocapsulatus): mdcG (Q9Z448)
- Pseudomonas putida (strain GB-1): mdcG (B0KQS7)
- Pseudomonas putida (strain W619): mdcG (B1J9E4)
- Pseudomonas syringae pv. tomato (strain ATCC BAA-871 / DC3000): mdcG (Q87V59)
- Xanthomonas campestris pv. campestris (strain 8004): mdcG (Q4UZ66)
- Xanthomonas campestris pv. campestris (strain ATCC 33913 / DSM 3586 / NCPPB 528 / LMG 568 / P 25): mdcG (Q8P4U3)
- Xanthomonas campestris pv. campestris (strain B100): mdcG (B0RN93)
- Xanthomonas citri pv. citri (strain 306): mdcG (Q8PPW9)
- Xanthomonas euvesicatoria pv. vesicatoria (strain 85-10) (Xanthomonas campestris pv. vesicatoria): mdcG (Q3BY34)
